A KEGG ortholog group

## Functional classification
KEGG Orthology (KO) > Brite Hierarchies > Protein families: signaling and cellular processes > Transporters
Transporters > Other transporters > Aquaporins and small neutral solute transporters > Aquaporins

The ortholog described above: aquaporin NIP
KEGG ortholog K09874
Symbol: NIP

## Genes in model organisms
Arabidopsis thaliana (thale cress): NIP3;1, NIP6;1, AT2G29870, NIP2;1, NIP7;1, NIP5;1, NIP1;2, NLM1, NIP4;1, NIP4;2
Oryza sativa japonica (Japanese rice): 107276042, NIP3-3, 107276403, NIP4-1, NIP1-2, NIP1-1, lsi1, 4338071, lsi6, DTE1

## Cross-references
GO: 0015250
TC: 1.A.8.12

## References
Weig AR and Jakob C. Functional identification of the glycerol permease activity of Arabidopsis thaliana NLM1 and NLM2 proteins by heterologous expression in Saccharomyces cerevisiae. FEBS Lett 481:293-8 (2000) PMID:11007982
